Candidate Homo sapiens genes, from OCR of the figure and alias matching: GDF6, MAPK10, MAPK9, BMP4, BMP1, BMP8A, BMP3, GDF7, GDF2, BMP10, BMP2, MAPK1, MAPK3, MAPK8, BMP5, SMAD9, BMP7, BMP15, MAPK14, BMP6, MAPK12, MAPK11, GDF1, SMAD3, MAPK13, GDF3, GDF5, RUNX2, BMP8B

Caption: Signaling pathways involved in the BMP induced osteogenesis, BMPs bind to receptors on cells to activate downstream signal molecules such as Smads, MAPK and JNK. In the classic Smads signaling pathway, Smads protein is phosphorylated, leading to its activation. Activated Smads cooperate with Runx2 and then translocate into the nucleus to induce the transcriptional expression of osteogenesis related genes.
Paper: Potential mechanisms underlying the Runx2 induced osteogenesis of bone marrow mesenchymal stem cells. Jiahai Xu, et al. Am J Transl Res. 2015;7(12):2527-2535. PMC4731654, F1
Pathway figure: Signaling pathways involved in the BMP induced osteogenesis, BMPs bind to receptors on cells to activate downstream signal molecules such as Smads, MAPK and JNK
